glycine biosynthesis I

Organism: Escherichia coli K-12 MG1655
Source: EcoCyc 27.1

Identifier: GLYSYN-PWY
Pathway class: Glycine Biosynthesis
Part of: superpathway of L-serine and glycine biosynthesis I
Linked pathways: L-serine -> serine/threonine:Na+ symporter
Evidence: experimental

Summary:
This one-step pathway for glycine biosynthesis is also the major source of one-carbon units in the form of 5,10-methylene tetrahydrofolate.

Review: Stauffer, GV, Regulation of Serine, Glycine, and One-Carbon Biosynthesis. EcoSal Module 3.6.1.2

Reaction steps:
1. L-serine + a tetrahydrofolate-glutamate <=> glycine + a 5,10-methylene-tetrahydrofolate + H2O (EC 2.1.2.1; GLYOHMETRANS-RXN)
   enzyme: 5,10-methylenetetrahydrofolate:glycine hydroxymethyltransferase, encoded by glyA (b2551); cofactors: pyridoxal 5'-phosphate; inhibited by chloride (competitive), D-alanine, methylmethanethiosulfonate, 5,5'-dithio-bis-2-nitrobenzoate; Km glycine 250 µM, a tetrahydrofolate-glutamate 7.3 µM, L-serine 140 µM; kcat L-serine 11.4 /s; evidence: experimental, PMID 14276110, 4550600, 3891721, 3512553, 1731867, 1517215, 8226831, 7925461, 9523719, 10858298, 17341210, 19019081, 19883126. Note: Partial purification and characterization of glycine hydroxymethyltransferase reported in [PMID 4550600] used E. coli 113-3 (ATCC 11105), an E. coli W auxotroph.  The Kd for glycine is 850 µM [PMID 3891721]. The Kd for PLP is 5 nM [PMID 19883126].

Genes (1): glyA
